CDC25B: innate immunity interactions
Curated in InnateDB. Organism: Homo sapiens.

FOXM1 interacts with CDC25B (physical association). anti bait coimmunoprecipitation, epithelial cell, osteosarcoma cell line, PMID 15024056; affinity chromatography technology, PMID 15024056